Pathway figure: Active sites of PurF
Paper: Structural Biology of the Purine Biosynthetic Pathway. Yang Zhang, et al. Cell Mol Life Sci. ;65(23):3699-3724. PMC2596281, F5
Text mining of the figure suggests these Homo sapiens genes: CYS1

Caption: Active sites of PurF. (A) Schematic diagram of the active site residues and the covalently bound ligand, Gln, in the PurF glutaminase domain. Dashed lines represent hydrogen bonds. (B) Schematic representation of the active site residues and the bound ligand, cPRPP, in the PurF phosphoribosyl transferase domain.
